Uridine Diphosphate N-Acetylglucosamine
Mus musculus, Comparative Toxicogenomics Database, MeSH D014537

Interactions in context:
- IDH2 protein mutant form results in increased abundance of Uridine Diphosphate N-Acetylglucosamine (PMID 27469509)
- Triazines inhibits the reaction [IDH2 protein mutant form results in increased abundance of Uridine Diphosphate N-Acetylglucosamine] (PMID 27469509)

Effects on cell and tissue processes:
- [2-chloroethyl ethyl sulfide affects metabolic process] which results in increased abundance of Uridine Diphosphate N-Acetylglucosamine, in Plasma (PMID 34534560)
